Regulon: gadX regulon
Species: Escherichia coli str. K-12 substr. MG1655
Database: Abasy Atlas
Regulator gene: b3516, DNA-binding transcriptional dual regulator GadX

Activated targets (23):
- dctR (b3507), predicted DNA-binding transcriptional regulator: strong evidence
- glnK (b0450), GlnK: strong evidence
- amtB (b0451), AmtB: strong evidence
- lon (b0439), Lon: strong evidence
- cadA (b4131), CadA: strong evidence
- cadB (b4132), cadaverine:H+ symporter/lysine:cadaverine antiporter: strong evidence
- ybaS (b0485), glutaminase: strong evidence
- ybaT (b0486), YbaT APC transporter: strong evidence
- rpoS (b2741), RNA polymerase, sigma S (sigma 38) factor: strong evidence
- gadE (b3512), GadE DNA-binding transcriptional activator: strong evidence
- gadF, ncRNA: strong evidence
- gadA (b3517), glutamate decarboxylase A subunit: strong evidence
- gadB (b1493), glutamate decarboxylase B subunit: strong evidence
- gadC (b1492), glutamic acid:4-aminobutyrate antiporter: strong evidence
- hdeD (b3511), acid-resistance membrane protein: strong evidence
- gadX (b3516), GadX DNA-binding transcriptional dual regulator: strong evidence
- mdtF (b3514), MdtEF-TolC multidrug efflux transport system - permease subunit: strong evidence
- mdtE (b3513), MdtEF-TolC multidrug efflux transport system - membrane fusion protein: strong evidence
- asnB (b0674), AsnB: strong evidence
- uspE (b1333), universal stress protein with a role cellular motility: strong evidence
- slp (b3506), starvation lipoprotein: strong evidence
- b4452, ncRNA: strong evidence
- hns (b1237), H-NS DNA-binding transcriptional dual regulator: strong evidence

Repressed targets (7):
- btuB (b3966), vitamin B12 / E colicin / bacteriophage BF23 outer membrane porin BtuB: strong evidence
- ydeM (b1497), predicted anaerobic sulfatase maturation enzyme: strong evidence
- ydeN (b1498), putative sulfatase: strong evidence
- speG (b1584), SpeG: strong evidence
- murI (b3967), glutamate racemase: strong evidence
- dtpA (b1634), tripeptide / dipeptide:H+ symporter DtpA: strong evidence
- ynfB (b1583), predicted protein: strong evidence

Targets with both effects (4):
- hdeA (b3510), acid-resistance protein, possible chaperone: strong evidence
- gadW (b3515), GadW DNA-binding transcriptional dual regulator: strong evidence
- yhiD (b3508), predicted Mg(2+) transport ATPase: strong evidence
- hdeB (b3509), acid stress chaperone: strong evidence
